Organism: Shigella flexneri

Sub-pathway: indole and pyruvate from L-tryptophan
Step 1 of 1: Tryptophanase, gene tnaA (SF3754), UniProt P0A854, EC 4.1.99.1
  L-tryptophan + H2O = indole + pyruvate + NH4(+) [RHEA:19553]
  Cofactors: pyridoxal 5'-phosphate

Pathway: L-tryptophan degradation via pyruvate pathway (amino-acid degradation) in Shigella flexneri.
